MNXR176967: RXN-7621.c

Reaction: LSM-6641 (MNXM1364190) + NADP(+) (MNXM5) + H2O (WATER) = gibberellin A7 (MNXM1364249) + H(+) (MNXM1) + O2 (MNXM735438) + NADPH (MNXM738702)
Mass and charge balanced.
EC numbers: 1.14.11.-

The same reaction in each source database:
- ModelSEED rxn24333 (RXN-7621.c): NADPH + O2 + H+ + Gibberellin A7 = H2O + NADP + Gibberellin
